Resolution-of-Recombinational-Junction (cpd28092) in ModelSEED biochemistry

Synonyms: resolution of recombinational junction formation of two intact strands

MetaCyc Resolution-of-Recombinational-Junction

Formed in:
- DNA-Combined-With-Exogenous-DNA <=> Resolution-of-Recombinational-Junction (rxn17822, EC 3.1.22.4)
- H2O + DNA-Combined-With-Exogenous-DNA <=> Resolution-of-Recombinational-Junction (rxn46517, EC 3.1.22.4)